Pettigrew syndrome
KEGG disease H03038
Category: Congenital malformation

Pettigrew syndrome (PGS) is an X-linked intellectual disability characterized by intellectual disability, Dandy-Walker malformation, seizures, choreoathetosis, coarse facies, basal ganglia calcification, spasticity, and contractures. It has been reported that mutations in AP1S2 cause PGS. AP1S2 encodes the sigma-2 subunit of the heterotetrameric adaptor protein 1 (AP1) complex. AP1 is found in the cytosolic side of coated vesicles in the Golgi compartment. It mediates the recruitment of clathrin and the recognition of sorting signals of transmembrane receptors.

## Genes
AP1S2 (adaptor related protein complex 1 subunit sigma 2)

## Networks
Lysosome biogenesis (nt06550)

## Parent group
X-linked syndromic intellectual developmental disorder

## Classification
Human diseases in ICD-11 classification > 20 Developmental anomalies > LD90  Conditions with disorders of intellectual development as a relevant clinical feature
Pathway-based classification of diseases > Cellular processes > nt06550  Lysosome biogenesis

## Cross-references
ICD-11: LD90.Y
MeSH: C535773
OMIM: 304340

## References
Cacciagli P et al. AP1S2 is mutated in X-linked Dandy-Walker malformation with intellectual disability, basal ganglia disease and seizures (Pettigrew syndrome). Eur J Hum Genet 22:363-8 (2014) doi:10.1038/ejhg.2013.135
Noojarern S et al. A novel AP1S2 variant causing leaky splicing in X-linked intellectual disability: Further delineation and intrafamilial variability. Am J Med Genet A 194:e63639 (2024) doi:10.1002/ajmg.a.63639
